Regulon: Glycine regulon
Organism: Clostridium difficile 630
Source: RegPrecise 3
Regulator type: RNA regulatory element
Size: 8 genes in 3 operons
Method: comparative genomics reconstruction; positions are relative to the first gene's start codon
Biological process: Glycine metabolism
Effector: Glycine
Regulator family: RF00504
Regulog: Glycine - Clostridiaceae

Regulated operons:
- gcv(T/H/P1)-gcvP2. Element: TGAGATTAGCGAGAG... at -313 (score 53); GATGGGACTCTGGAG... at -213 (score 42). Genes: gcv(T/H/P1) (CD1657): Aminomethyltransferase (glycine cleavage system T protein) (EC 2.1.2.10) / Glycine cleavage system H protein / Glycine dehydrogenase [decarboxylating] (glycine cleavage system P1 protein) (EC 1.4.4.2); gcvP2 (CD1658): Glycine dehydrogenase [decarboxylating] (glycine cleavage system P2 protein) (EC 1.4.4.2).
- glyP. Element: AAGATTTTATAGAAG... at -358 (score 34.9); TACGGAACTCTGGAG... at -277 (score 65.6). Genes: glyP (CD2276): Sodium/glycine symporter GlyP.
- grdX-trxB-trxA-grdE-grdA. Element: GATGAAGAGTATGGG... at -215 (score 47.1). Genes: grdX (CD2357): putative glycine reductase complex component; trxB (CD2356): Thioredoxin reductase (EC 1.8.1.9); trxA (CD2355): Thioredoxin; grdE (CD2354): Glycine reductase component B (EC 1.21.4.2); grdA (CD2352): Glycine reductase complex protein A.
